Organism: Bos taurus
Type: enzyme
EC: 2.7.7.1, 2.7.7.18
General function: Coenzyme transport and metabolism
Specific function: Catalyzes the formation of NAD(+) from nicotinamide mononucleotide (NMN) and ATP. Can also use the deamidated form; nicotinic acid mononucleotide (NaMN) as substrate with the same efficiency. Can use triazofurin monophosphate (TrMP) as substrate. Also catalyzes the reverse reaction, i.e. the pyrophosphorolytic cleavage of NAD(+). For the pyrophosphorolytic activity, prefers NAD(+) and NaAD as substrates and degrades NADH, nicotinic acid adenine dinucleotide phosphate (NHD) and nicotinamide guanine dinucleotide (NGD) less effectively. Involved in the synthesis of ATP in the nucleus, together with PARP1, PARG and NUDT5. Nuclear ATP generation is required for extensive chromatin remodeling events that are energy-consuming. Fails to cleave phosphorylated dinucleotides NADP(+), NADPH and NaADP(+) (By similarity). Protects against axonal degeneration following mechanical or toxic insults (By similarity).

## Pathways
Cofactor biosynthesis; Deamido-NAD(+) from nicotinate D-ribonucleotide: step 1/1; NAD(+) biosynthesis; NAD(+) from nicotinamide D-ribonucleotide: step 1/1.

## Associated metabolites
Nicotinamide ribotide; Pyrophosphate; Magnesium; NAD; Nicotinic acid mononucleotide

Protein: Nicotinamide mononucleotide adenylyltransferase 1 (gene NMNAT1, UniProt Q0VD50, BMDBP00105)